# Stk3 (serine/threonine kinase 3)

Organism: Rattus norvegicus
Source: PhosphoSitePlus regulatory sites

Modified sites with a known effect (1):
- T180 phosphorylation: DTMAKRNtVIGTPFW | domain Pkinase | function: enzymatic activity, induced | PMID 12554736

Protein type: Autophagy; EC 2.7.11.1; KINASE; Kinase, protein; Protein kinase, STE; Protein kinase, Ser/Thr (non-receptor)
UniProt: O54748
